# L-Glutamate + 8-Carboxy-8-demethylriboflavin 5'-phosphate + H2O + 2 Acceptor <=> 2-Oxoglutarate + 8-Amino-8-demethylriboflavin 5'-phosphate + CO2 + 2 Reduced acceptor
KEGG reaction R11963

## Equation
L-Glutamate + 8-Carboxy-8-demethylriboflavin 5'-phosphate + H2O + 2 Acceptor <=> 2-Oxoglutarate + 8-Amino-8-demethylriboflavin 5'-phosphate + CO2 + 2 Reduced acceptor

## Compounds
  H2O (C00001, H2O)
  CO2 (C00011, CO2)
  L-Glutamate (C00025, C5H9NO4)
  2-Oxoglutarate (C00026, C5H6O5)
  Acceptor (C00028)
  Reduced acceptor (C00030)
  8-Carboxy-8-demethylriboflavin 5'-phosphate (C21804, C17H19N4O11P)
  8-Amino-8-demethylriboflavin 5'-phosphate (C21805, C16H20N5O9P)

## Substrate-product pairs
  L-Glutamate / 2-Oxoglutarate (RC00006)
  8-Carboxy-8-demethylriboflavin 5'-phosphate / 8-Amino-8-demethylriboflavin 5'-phosphate (RC03520)

## Pathways
  Biosynthesis of various antibiotics (map00998)
  Metabolic pathways (map01100)
  Biosynthesis of secondary metabolites (map01110)

## Modules
  Roseoflavin biosynthesis, FMN => roseoflavin (M00890)

## Enzymes
  8-demethyl-8-aminoriboflavin-5'-phosphate synthase (EC 2.6.1.114)

## Orthologs
  8-demethyl-8-aminoriboflavin-5'-phosphate synthase (rosB, K22598)

## Comment
  a part of three-step reaction (see R11960, R11961+R11962+R11963)
